An enzyme

## Reaction
  (25R)-3alpha,7alpha,12alpha-trihydroxy-5beta-cholestan-26-oyl-CoA + H2O + acceptor = (24R,25R)-3alpha,7alpha,12alpha,24-tetrahydroxy-5beta-cholestan-26-oyl-CoA + reduced acceptor

## Reactions in KEGG
  (25S)-3alpha,7alpha,12alpha-Trihydroxy-5beta-cholestan-26-oyl-CoA + Acceptor <=> (24E)-3alpha,7alpha,12alpha-Trihydroxy-5beta-cholest-24-enoyl-CoA + Reduced acceptor (R08735)
  (25S)-3alpha,7alpha-Dihydroxy-5beta-cholestanoyl-CoA + Acceptor <=> (24E)-3alpha,7alpha-Dihydroxy-5beta-cholest-24-enoyl-CoA + Reduced acceptor (R08740)
  (25R)-3alpha,7alpha,12alpha-Trihydroxy-5beta-cholestan-26-oyl-CoA + H2O + Acceptor <=> (24R,25R)-3alpha,7alpha,12alpha,24-Tetrahydroxy-5beta-cholestanoyl-CoA + Reduced acceptor (R07374)

## Substrates
  (25R)-3alpha,7alpha,12alpha-trihydroxy-5beta-cholestan-26-oyl-CoA; H2O; acceptor

## Products
  (24R,25R)-3alpha,7alpha,12alpha,24-tetrahydroxy-5beta-cholestan-26-oyl-CoA; reduced acceptor

## Pathways
  Primary bile acid biosynthesis (map00120)
  Metabolic pathways (map01100)

The enzyme described above: 3alpha,7alpha,12alpha-trihydroxy-5beta-cholestanoyl-CoA 24-hydroxylase
EC 1.17.99.3
Class: Oxidoreductases > Acting on CH or CH2 groups > With unknown physiological acceptors
Systematic name: (25R)-3alpha,7alpha,12alpha-trihydroxy-5beta-cholestan-26-oyl-CoA:acceptor 24-oxidoreductase (24R-hydroxylating)
Also called: trihydroxycoprostanoyl-CoA oxidase; THC-CoA oxidase; THCA-CoA oxidase; 3alpha,7alpha,12alpha-trihydroxy-5beta-cholestanoyl-CoA oxidase; 3alpha,7alpha,12alpha-trihydroxy-5beta-cholestan-26-oate 24-hydroxylase

## Comment
  Requires ATP. The reaction in mammals possibly involves dehydrogenation to give a 24(25)-double bond followed by hydration [1]. However, in amphibians such as the Oriental fire-bellied toad (Bombina orientalis), it is probable that the product is formed via direct hydroxylation of the saturated side chain of (25R)-3alpha,7alpha,12alpha-trihydroxy-5beta-cholestan-26-oate and not via hydration of a 24(25) double bond [5]. In microsomes, the free acid is preferred to the coenzyme A ester, whereas in mitochondria, the coenzyme A ester is preferred to the free-acid form of the substrate [1].

## Orthologs
  3alpha,7alpha,12alpha-trihydroxy-5beta-cholestanoyl-CoA 24-hydroxylase (ACOX2, K10214): human ACOX2

## History
  EC 1.17.99.3 created 2005

## References
  Gustafsson J. Biosynthesis of cholic acid in rat liver. 24-Hydroxylation of 3alpha, 7alpha, 12alpha-trihydroxy-5beta-cholestanoic acid. J Biol Chem 250:8243-7 (1975) PMID:240854
  Schepers L et al. Presence of three acyl-CoA oxidases in rat liver peroxisomes. An inducible fatty acyl-CoA oxidase, a noninducible fatty acyl-CoA oxidase, and a noninducible trihydroxycoprostanoyl-CoA oxidase. J Biol Chem 265:5242-6 (1990) PMID:2156865
  Dieuaide-Noubhani M et al. Further characterization of the peroxisomal 3-hydroxyacyl-CoA dehydrogenases from rat liver. Relationship between the different dehydrogenases and evidence that fatty acids and the C27 bile acids di- and tri-hydroxycoprostanic acids are metabolized by separate multifunctional proteins. Eur J Biochem 240:660-6 (1996) PMID:8856068
  Dieuaide-Noubhani M et al. Erratum report. Further characterization of the peroxisomal 3-hydroxyacyl-CoA dehydrogenases from rat liver. Relationship between the different dehydrogenases and evidence that fatty acids and the C27 bile acids di- and tri-hydroxycoprostanic acids are metabolized by separate multifunctional proteins. Eur J Biochem 243:537 (1997)
  Pedersen JI et al. Molecular cloning and expression of cDNA encoding 3alpha,7alpha,12alpha-trihydroxy-5beta-chole stanoyl-CoA oxidase from rabbit liver. J Biol Chem 272:18481-9 (1997) PMID:9218493
  Russell DW. The enzymes, regulation, and genetics of bile acid synthesis. Annu Rev Biochem 72:137-74 (2003) PMID:12543708
